Leukotriene C4 biosynthesis: steps and enzymes across species

Class: Lipid metabolism. Curated in 5 organisms.

Members:
- Leukotriene C4 synthase (EC 4.4.1.20, 2.5.1.-), 5 proteins: leukotriene C4 = leukotriene A4 + glutathione; (13S,14S)-epoxy-(4Z,7Z,9E,11E,16Z,19Z)-docosahexaenoate + glutathione = (13R)-S-glutathionyl-(14S)-hydroxy-(4Z,7Z,9E,11E,16Z,19Z)-docosahexaenoate
- Glutathione S-transferase 3, mitochondrial (EC 2.5.1.-, 1.11.1.-, 4.4.1.20), 3 proteins: leukotriene C4 = leukotriene A4 + glutathione; 15-deoxy-Delta(12,14)-prostaglandin J2 + glutathione = 15-deoxy-Delta(12,14)-prostaglandin J2-S-(R)-glutathione; (5S)-hydroperoxy-(6E,8Z,11Z,14Z)-eicosatetraenoate + 2 glutathione = (5S)-hydroxy-(6E,8Z,11Z,14Z)-eicosatetraenoate + glutathione disulfide + H2O
- Phospholipase A2 group V (EC 3.1.1.4), 3 proteins: a 1,2-diacyl-sn-glycero-3-phosphocholine + H2O = a 1-acyl-sn-glycero-3-phosphocholine + a fatty acid + H(+); 1-hexadecanoyl-2-(9Z-octadecenoyl)-sn-glycero-3-phosphocholine + H2O = 1-hexadecanoyl-sn-glycero-3-phosphocholine + (9Z)-octadecenoate + H(+); 1-hexadecanoyl-2-(5Z,8Z,11Z,14Z-eicosatetraenoyl)-sn-glycero-3-phosphocholine + H2O = 1-hexadecanoyl-sn-glycero-3-phosphocholine + (5Z,8Z,11Z,14Z)-eicosatetraenoate + H(+); 1-hexadecanoyl-2-(9Z,12Z-octadecadienoyl)-sn-glycero-3-phosphoethanolamine + H2O = 1-hexadecanoyl-sn-glycero-3-phosphoethanolamine + (9Z,12Z)-octadecadienoate + H(+); 1-hexadecanoyl-2-(5Z,8Z,11Z,14Z-eicosatetraenoyl)-sn-glycero-3-phosphoethanolamine + H2O = 1-hexadecanoyl-sn-glycero-3-phosphoethanolamine + (5Z,8Z,11Z,14Z)-eicosatetraenoate + H(+); 1-octadecanoyl-2-(5Z,8Z,11Z,14Z-eicosatetraenoyl)-sn-glycero-3-phospho-(1D-myo-inositol) + H2O = 1-octadecanoyl-sn-glycero-3-phospho-(1D-myo-inositol) + (5Z,8Z,11Z,14Z)-eicosatetraenoate + H(+); 1-hexadecanoyl-2-(9Z-octadecenoyl)-sn-glycero-3-phosphoglycerol + H2O = 1-hexadecanoyl-sn-glycero-3-phosphoglycerol + (9Z)-octadecenoate + H(+); N-hexadecanoyl-1,2-di-(9Z-octadecenoyl)-sn-glycero-3-phosphoethanolamine + H2O = N-hexadecanoyl-1-(9Z-octadecenoyl)-sn-glycero-3-phosphoethanolamine + (9Z)-octadecenoate + H(+); 1'-[1,2-di-(9Z-octadecenoyl)-sn-glycero-3-phospho]-3'-[1-(9Z-octadecenoyl)-sn-glycero-3-phospho]-glycerol + H2O = 1',3'-bis-[1-(9Z-octadecenoyl)-sn-glycero-3-phospho]-glycerol + (9Z)-octadecenoate + H(+); 1',3'-bis[1,2-di-(9Z-octadecenoyl)-sn-glycero-3-phospho]-glycerol + H2O = 1'-[1,2-di-(9Z-octadecenoyl)-sn-glycero-3-phospho]-3'-[1-(9Z-octadecenoyl)-sn-glycero-3-phospho]-glycerol + (9Z)-octadecenoate + H(+)
